Kinetic measurements of one enzymatic reaction
Cricetulus griseus: arginine---tRNA ligase (EC 6.1.1.19), RARS1 (P37880). Source: The tRNA-dependent activation of arginine by arginyl-tRNA synthetase requires inter-domain communication (PMID 10993737).
  forward direction; tissue ovary; rate law Michaelis-Menten; recombinant; pH 7.5, 25 °C; concentration(L-Arginine) 1e-08 to 1e-05 M, kcat 10.2 ± 0.4 s^-1, kcat/Km(L-Arginine) 1.45e+07 M^-1 s^-1, Km(L-Arginine) 7e-07 ± 1e-07 M, concentration(unknown compound) 5e-09 M, concentration(ATP) 2.5e-06 to 0.0025 M, concentration(tRNA(Arg)) 1.5e-06 M
  forward direction; tissue ovary; rate law Michaelis-Menten; recombinant; pH 7.5, 37 °C; kcat/Km(L-Arginine) 9.6e+06 M^-1 s^-1, concentration(tRNA(Arg)) 1.5e-06 M, concentration(ATP) 2.5e-06 to 0.00025 M, concentration(unknown compound) 5e-09 M, kcat 22 ± 2 s^-1, Km(L-Arginine) 2.3e-06 ± 4e-07 M, concentration(L-Arginine) 1e-08 to 1e-05 M
  forward direction; tissue ovary; rate law Michaelis-Menten; recombinant; pH 7.5, 25 °C; Km(L-Arginine) 1.1e-06 ± 2e-07 M, kcat/Km(L-Arginine) 1.05e+07 M^-1 s^-1, concentration(ATP) 2.5e-06 to 0.00025 M, kcat 11.5 ± 0.5 s^-1, concentration(tRNA(Arg)) 1.5e-06 M, concentration(unknown compound) 5e-09 M, concentration(L-Arginine) 1e-08 to 1e-05 M
  forward direction; tissue ovary; rate law Michaelis-Menten; recombinant; pH 7.5, 37 °C; concentration(tRNA(Arg)) 1.5e-06 M, concentration(L-Arginine) 1e-08 to 1e-05 M, concentration(unknown compound) 5e-09 M, kcat 28 ± 2 s^-1, kcat/Km(L-Arginine) 1e+07 M^-1 s^-1, concentration(ATP) 2.5e-06 to 0.00025 M, Km(L-Arginine) 2.8e-06 ± 5e-07 M
  forward direction; tissue ovary; concentration(Enzyme) 8e-08 M, Km(L-Arginine) 1.7e-06 ± 4e-07 M, concentration(tRNA(Arg)) 1.5e-06 M, concentration(ATP) 2.5e-06 to 0.00025 M, kcat/Km(L-Arginine) 1.5e+06 M^-1 s^-1, kcat 2.6 ± 0.2 s^-1, concentration(L-Arginine) 1e-08 to 1e-05 M
  forward direction; tissue ovary; kcat 3.8 ± 0.2 s^-1, concentration(tRNA(Arg)) 1.5e-06 M, kcat/Km(L-Arginine) 1.6e+06 M^-1 s^-1, concentration(L-Arginine) 1e-08 to 1e-05 M, Km(L-Arginine) 2.4e-06 ± 3e-07 M, concentration(ATP) 2.5e-06 to 0.00025 M, concentration(Enzyme) 8e-08 M
  forward direction; tissue ovary; kcat/Km(L-Arginine) 1.9e+06 M^-1 s^-1, Km(L-Arginine) 1.5e-06 ± 2e-07 M, concentration(Enzyme) 8e-08 M, concentration(L-Arginine) 1e-08 to 1e-05 M, concentration(tRNA(Arg)) 1.5e-06 M, kcat 2.9 ± 0.2 s^-1, concentration(ATP) 2.5e-06 to 0.00025 M
  forward direction; tissue ovary; concentration(tRNA(Arg)) 1.5e-06 M, concentration(ATP) 2.5e-06 to 0.00025 M, kcat/Km(L-Arginine) 2e+06 M^-1 s^-1, concentration(Enzyme) 8e-08 M, concentration(L-Arginine) 1e-08 to 1e-05 M, Km(L-Arginine) 2.8e-06 ± 2e-07 M, kcat 5.6 ± 0.2 s^-1
  forward direction; tissue ovary; kcat/Km(L-Arginine) 2.15e+07 M^-1 s^-1, kcat 8.6 ± 0.5 s^-1, concentration(tRNA(Arg)) 1.5e-06 M, Km(L-Arginine) 4e-07 ± 1e-07 M, concentration(Enzyme) 2e-08 M, concentration(ATP) 2.5e-06 to 0.00025 M, concentration(L-Arginine) 1e-08 to 1e-05 M
  forward direction; tissue ovary; Km(L-Arginine) 6e-07 ± 1e-07 M, concentration(ATP) 2.5e-06 to 0.00025 M, concentration(L-Arginine) 1e-08 to 1e-05 M, concentration(Enzyme) 2e-08 M, kcat 12.4 ± 0.5 s^-1, kcat/Km(L-Arginine) 2.07e+07 M^-1 s^-1, concentration(tRNA(Arg)) 1.5e-06 M
  forward direction; tissue ovary; concentration(tRNA(Arg)) 1.5e-06 M, concentration(ATP) 2.5e-06 to 0.00025 M, Km(L-Arginine) 1e-06 ± 1e-07 M, concentration(L-Arginine) 1e-08 to 1e-05 M, concentration(Enzyme) 5e-09 M, kcat 2.4 ± 0.2 s^-1, kcat/Km(L-Arginine) 2.4e+06 M^-1 s^-1
  forward direction; tissue ovary; concentration(Enzyme) 5e-09 M, kcat/Km(L-Arginine) 2.1e+06 M^-1 s^-1, concentration(ATP) 2.5e-06 to 0.00025 M, kcat 6 ± 0.5 s^-1, Km(L-Arginine) 2.8e-06 ± 6e-07 M, concentration(L-Arginine) 1e-08 to 1e-05 M, concentration(tRNA(Arg)) 1.5e-06 M
  forward direction; tissue ovary; Km(L-Arginine) 7e-07 ± 1e-07 M, concentration(ATP) 2.5e-06 to 0.00025 M, kcat 9.7 ± 0.4 s^-1, concentration(L-Arginine) 1e-08 to 1e-05 M, concentration(tRNA(Arg)) 1.5e-06 M, kcat/Km(L-Arginine) 1.39e+07 M^-1 s^-1, concentration(Enzyme) 2e-08 M
  forward direction; tissue ovary; kcat 14.3 ± 0.6 s^-1, kcat/Km(L-Arginine) 1.02e+07 M^-1 s^-1, concentration(tRNA(Arg)) 1.5e-06 M, concentration(L-Arginine) 1e-08 to 1e-05 M, concentration(Enzyme) 2e-08 M, Km(L-Arginine) 1.4e-06 ± 2e-07 M, concentration(ATP) 2.5e-06 to 0.00025 M
  forward direction; tissue ovary; rate law Michaelis-Menten; recombinant; pH 7.5, 25 °C; concentration(unknown compound) 4e-10 M, kcat/Km(L-Arginine) 1.1e+06 M^-1 s^-1, concentration(ATP) 0.003 M, kcat 1.4 ± 0.2 s^-1, concentration(L-Arginine) 3e-07 to 6e-05 M, Km(L-Arginine) 1.3e-06 ± 1e-07 M
  forward direction; tissue ovary; rate law Michaelis-Menten; recombinant; pH 7.5, 37 °C; kcat/Km(L-Arginine) 1e+06 M^-1 s^-1, concentration(L-Arginine) 3e-07 to 6e-05 M, kcat 2.5 ± 0.3 s^-1, concentration(unknown compound) 4e-10 M, concentration(ATP) 0.003 M, Km(L-Arginine) 2.4e-06 ± 3e-07 M
  forward direction; tissue ovary; rate law Michaelis-Menten; recombinant; pH 7.5, 25 °C; concentration(L-Arginine) 3e-07 to 6e-05 M, kcat 1.9 ± 0.2 s^-1, kcat/Km(L-Arginine) 1.3e+06 M^-1 s^-1, Km(L-Arginine) 1.5e-06 ± 2e-07 M, concentration(ATP) 0.003 M, concentration(unknown compound) 4e-10 M
  forward direction; tissue ovary; rate law Michaelis-Menten; recombinant; pH 7.5, 37 °C; concentration(L-Arginine) 3e-07 to 6e-05 M, kcat 2.3 ± 0.2 s^-1, kcat/Km(L-Arginine) 9e+05 M^-1 s^-1, concentration(unknown compound) 4e-10 M, concentration(ATP) 0.003 M, Km(L-Arginine) 2.5e-06 ± 2e-07 M
  forward direction; tissue ovary; concentration(Enzyme) 4e-10 M, concentration(ATP) 0.003 M, concentration(L-Arginine) 9e-07 to 9e-05 M, Km(L-Arginine) 1.4e-06 ± 2e-07 M, kcat/Km(L-Arginine) 1.36e+06 M^-1 s^-1, kcat 1.9 ± 0.2 s^-1
  forward direction; tissue ovary; Km(L-Arginine) 1.8e-06 ± 2e-07 M, concentration(L-Arginine) 9e-07 to 9e-05 M, concentration(Enzyme) 4e-10 M, concentration(ATP) 0.003 M, kcat 2.7 ± 0.2 s^-1, kcat/Km(L-Arginine) 1.5e+06 M^-1 s^-1
  forward direction; tissue ovary; rate law Michaelis-Menten; recombinant; pH 7.5, 25 °C; kcat 1.4 ± 0.2 s^-1, concentration(unknown compound) 4e-10 M, kcat/Km(ATP) 7200 M^-1 s^-1, Km(ATP) 0.000194 ± 1.3e-05 M, concentration(ATP) 5e-06 to 0.002 M, concentration(L-Arginine) 3e-05 M
  forward direction; tissue ovary; rate law Michaelis-Menten; recombinant; pH 7.5, 37 °C; kcat 2.5 ± 0.3 s^-1, Km(ATP) 0.00024 ± 1.5e-05 M, kcat/Km(ATP) 1e+04 M^-1 s^-1, concentration(unknown compound) 4e-10 M, concentration(L-Arginine) 3e-05 M, concentration(ATP) 5e-06 to 0.002 M
  forward direction; tissue ovary; rate law Michaelis-Menten; recombinant; pH 7.5, 25 °C; kcat 2.1 ± 0.3 s^-1, kcat/Km(ATP) 1.4e+04 M^-1 s^-1, Km(ATP) 0.000152 ± 7e-06 M, concentration(L-Arginine) 3e-05 M, concentration(ATP) 5e-06 to 0.002 M, concentration(unknown compound) 4e-10 M
  forward direction; tissue ovary; rate law Michaelis-Menten; recombinant; pH 7.5, 37 °C; kcat 3.8 ± 0.3 s^-1, kcat/Km(ATP) 2.4e+04 M^-1 s^-1, concentration(unknown compound) 4e-10 M, concentration(L-Arginine) 3e-05 M, concentration(ATP) 5e-06 to 0.002 M, Km(ATP) 0.000161 ± 7e-06 M
  forward direction; tissue ovary; concentration(L-Arginine) 3e-05 M, Km(ATP) 0.000102 ± 7e-06 M, concentration(Enzyme) 5e-09 M, concentration(ATP) 5e-06 to 0.002 M, kcat 0.15 ± 0.03 s^-1, kcat/Km(ATP) 1500 M^-1 s^-1
  forward direction; tissue ovary; kcat 0.07 ± 0.02 s^-1, kcat/Km(ATP) 500 M^-1 s^-1, concentration(L-Arginine) 3e-05 M, Km(ATP) 0.000143 ± 2.6e-05 M, concentration(ATP) 5e-06 to 0.002 M, concentration(Enzyme) 5e-09 M
  forward direction; tissue ovary; concentration(L-Arginine) 3e-05 M, Km(ATP) 5.3e-05 ± 4e-06 M, kcat 0.11 ± 0.03 s^-1, kcat/Km(ATP) 2100 M^-1 s^-1, concentration(ATP) 5e-06 to 0.002 M, concentration(Enzyme) 5e-09 M
  forward direction; tissue ovary; concentration(L-Arginine) 3e-05 M, concentration(ATP) 5e-06 to 0.002 M, concentration(Enzyme) 5e-09 M, Km(ATP) 7.9e-05 ± 9e-06 M, kcat/Km(ATP) 1300 M^-1 s^-1, kcat 0.1 ± 0.02 s^-1
  forward direction; tissue ovary; concentration(L-Arginine) 3e-05 M, kcat 0.08 ± 0.01 s^-1, Km(ATP) 7.2e-06 ± 6e-07 M, concentration(Enzyme) 5e-09 M, concentration(ATP) 5e-06 to 0.002 M, kcat/Km(ATP) 1.1e+04 M^-1 s^-1
  forward direction; tissue ovary; Km(ATP) 9e-06 ± 1e-06 M, concentration(Enzyme) 5e-09 M, concentration(L-Arginine) 3e-05 M, concentration(ATP) 5e-06 to 0.002 M, kcat 0.11 ± 0.02 s^-1, kcat/Km(ATP) 1.2e+04 M^-1 s^-1
  forward direction; tissue ovary; concentration(L-Arginine) 3e-05 M, kcat 2.2 ± 0.2 s^-1, concentration(Enzyme) 4e-10 M, Km(ATP) 4.8e-05 ± 3e-06 M, kcat/Km(ATP) 4.6e+04 M^-1 s^-1, concentration(ATP) 5e-06 to 0.002 M
  forward direction; tissue ovary; concentration(ATP) 5e-06 to 0.002 M, Km(ATP) 5.4e-05 ± 4e-06 M, kcat/Km(ATP) 5.4e+04 M^-1 s^-1, kcat 2.9 ± 0.3 s^-1, concentration(L-Arginine) 3e-05 M, concentration(Enzyme) 4e-10 M
  forward direction; tissue ovary; concentration(Enzyme) 1.6e-09 M, kcat/Km(ATP) 1.11e+04 M^-1 s^-1, Km(ATP) 4.6e-05 ± 4e-06 M, concentration(L-Arginine) 3e-05 M, concentration(ATP) 5e-06 to 0.002 M, kcat 0.51 ± 0.02 s^-1
  forward direction; tissue ovary; Km(ATP) 5.4e-05 ± 7e-06 M, kcat/Km(ATP) 6900 M^-1 s^-1, concentration(Enzyme) 1.6e-09 M, kcat 0.37 ± 0.03 s^-1, concentration(L-Arginine) 3e-05 M, concentration(ATP) 5e-06 to 0.002 M
  forward direction; tissue ovary; rate law Michaelis-Menten; recombinant; pH 7.5, 25 °C; concentration(unknown compound) 4e-10 M, concentration(L-Arginine) 3e-05 M, Km(tRNA(Arg)) 3.2e-07 ± 4e-08 M, concentration(ATP) 0.003 M, concentration(tRNA(Arg)) 3e-08 to 3e-06 M, kcat/Km(tRNA(Arg)) 5.6 M^-1 s^-1, kcat 1.8 ± 0.2 s^-1
  forward direction; tissue ovary; rate law Michaelis-Menten; recombinant; pH 7.5, 37 °C; concentration(L-Arginine) 3e-05 M, concentration(tRNA(Arg)) 3e-08 to 3e-06 M, Km(tRNA(Arg)) 4.4e-07 ± 3e-08 M, kcat 3 ± 0.3 s^-1, kcat/Km(tRNA(Arg)) 6.8 M^-1 s^-1, concentration(ATP) 0.003 M, concentration(unknown compound) 4e-10 M
  forward direction; tissue ovary; rate law Michaelis-Menten; recombinant; pH 7.5, 25 °C; concentration(tRNA(Arg)) 3e-08 to 3e-06 M, Km(tRNA(Arg)) 3.9e-07 ± 4e-08 M, kcat 2.6 ± 0.3 s^-1, concentration(ATP) 0.003 M, concentration(L-Arginine) 3e-05 M, kcat/Km(tRNA(Arg)) 6.6 M^-1 s^-1, concentration(unknown compound) 4e-10 M
  forward direction; tissue ovary; rate law Michaelis-Menten; recombinant; pH 7.5, 37 °C; concentration(unknown compound) 4e-10 M, Km(tRNA(Arg)) 4.1e-07 ± 4e-08 M, concentration(L-Arginine) 3e-05 M, kcat/Km(tRNA(Arg)) 10 M^-1 s^-1, kcat 4.1 ± 0.4 s^-1, concentration(ATP) 0.003 M, concentration(tRNA(Arg)) 3e-08 to 3e-06 M
  forward direction; tissue ovary; concentration(L-Arginine) 3e-05 M, kcat 0.21 ± 0.3 s^-1, concentration(Enzyme) 5e-09 M, concentration(tRNA(Arg)) 3e-08 to 3e-06 M, Km(tRNA(Arg)) 3.7e-07 ± 3e-08 M, kcat/Km(tRNA(Arg)) 0.57 M^-1 s^-1, concentration(ATP) 0.003 M
  forward direction; tissue ovary; concentration(Enzyme) 5e-09 M, Km(tRNA(Arg)) 1.25e-06 ± 7e-08 M, concentration(ATP) 0.003 M, concentration(L-Arginine) 3e-05 M, concentration(tRNA(Arg)) 3e-08 to 3e-06 M, kcat/Km(tRNA(Arg)) 0.19 M^-1 s^-1, kcat 0.24 ± 0.3 s^-1
  forward direction; tissue ovary; kcat 0.14 ± 0.3 s^-1, kcat/Km(tRNA(Arg)) 0.48 M^-1 s^-1, concentration(L-Arginine) 3e-05 M, concentration(Enzyme) 5e-09 M, concentration(ATP) 0.003 M, concentration(tRNA(Arg)) 3e-08 to 3e-06 M, Km(tRNA(Arg)) 2.9e-07 ± 4e-08 M
  forward direction; tissue ovary; Km(tRNA(Arg)) 1.32e-06 ± 7e-08 M, kcat 0.16 ± 0.3 s^-1, concentration(L-Arginine) 3e-05 M, kcat/Km(tRNA(Arg)) 0.12 M^-1 s^-1, concentration(ATP) 0.003 M, concentration(tRNA(Arg)) 3e-08 to 3e-06 M, concentration(Enzyme) 5e-09 M
  forward direction; tissue ovary; kcat 0.29 ± 0.4 s^-1, concentration(Enzyme) 5e-09 M, Km(tRNA(Arg)) 2.6e-07 ± 2e-08 M, concentration(ATP) 0.003 M, concentration(L-Arginine) 3e-05 M, kcat/Km(tRNA(Arg)) 1.2 M^-1 s^-1, concentration(tRNA(Arg)) 3e-08 to 3e-06 M
  forward direction; tissue ovary; kcat 0.5 ± 0.1 s^-1, kcat/Km(tRNA(Arg)) 1.4 M^-1 s^-1, Km(tRNA(Arg)) 3.5e-07 ± 3e-08 M, concentration(Enzyme) 5e-09 M, concentration(L-Arginine) 3e-05 M, concentration(tRNA(Arg)) 3e-08 to 3e-06 M, concentration(ATP) 0.003 M
  forward direction; tissue ovary; kcat/Km(tRNA(Arg)) 7.9 M^-1 s^-1, concentration(Enzyme) 4e-10 M, concentration(tRNA(Arg)) 3e-08 to 3e-06 M, kcat 1.9 ± 0.2 s^-1, concentration(L-Arginine) 3e-05 M, Km(tRNA(Arg)) 2.4e-07 ± 3e-08 M, concentration(ATP) 0.003 M
  forward direction; tissue ovary; concentration(tRNA(Arg)) 3e-08 to 3e-06 M, concentration(Enzyme) 4e-10 M, Km(tRNA(Arg)) 2.8e-07 ± 3e-08 M, kcat 3.2 ± 0.3 s^-1, concentration(ATP) 0.003 M, kcat/Km(tRNA(Arg)) 11.4 M^-1 s^-1, concentration(L-Arginine) 3e-05 M
  forward direction; tissue ovary; kcat 0.71 ± 0.4 s^-1, kcat/Km(tRNA(Arg)) 2.15 M^-1 s^-1, Km(tRNA(Arg)) 3.3e-07 ± 5e-08 M, concentration(tRNA(Arg)) 3e-08 to 3e-06 M, concentration(Enzyme) 1.6e-09 M, concentration(ATP) 0.003 M, concentration(L-Arginine) 3e-05 M
  forward direction; tissue ovary; concentration(ATP) 0.003 M, kcat 0.74 ± 0.4 s^-1, concentration(L-Arginine) 3e-05 M, concentration(Enzyme) 1.6e-09 M, Km(tRNA(Arg)) 9.5e-07 ± 7e-08 M, kcat/Km(tRNA(Arg)) 0.78 M^-1 s^-1, concentration(tRNA(Arg)) 3e-08 to 3e-06 M
  forward direction; tissue ovary; Km(L-Arginine) 3e-07 ± 2e-07 M, kcat 0.25 ± 0.03 s^-1, concentration(ATP) 0.003 M, kcat 0.06 ± 0.02 s^-1, Km(L-Arginine) 1.4e-05 ± 5e-06 M, kcat/Km(L-Arginine) 1.8e+04 M^-1 s^-1, concentration(Enzyme) 5e-09 M, concentration(L-Arginine) 1e-07 to 6e-05 M, kcat/Km(L-Arginine) 2e+05 M^-1 s^-1
  forward direction; tissue ovary; kcat/Km(L-Arginine) 1600 M^-1 s^-1, Km(L-Arginine) 1.8e-06 ± 9e-07 M, kcat/Km(L-Arginine) 2.2e+04 M^-1 s^-1, concentration(Enzyme) 5e-09 M, kcat 0.04 ± 0.01 s^-1, concentration(L-Arginine) 1e-07 to 6e-05 M, concentration(ATP) 0.003 M, Km(L-Arginine) 0.000141 ± 0.000109 M, kcat 0.23 ± 0.07 s^-1
  forward direction; tissue ovary; Km(L-Arginine) 3e-07 ± 1e-07 M, concentration(L-Arginine) 1e-07 to 6e-05 M, kcat 0.05 ± 0.02 s^-1, concentration(Enzyme) 5e-09 M, kcat/Km(L-Arginine) 9000 M^-1 s^-1, kcat 0.25 ± 0.03 s^-1, kcat/Km(L-Arginine) 1.7e+05 M^-1 s^-1, Km(L-Arginine) 2.9e-05 ± 5e-06 M, concentration(ATP) 0.003 M
  forward direction; tissue ovary; kcat 0.04 ± 0.01 s^-1, concentration(ATP) 0.003 M, kcat 0.14 ± 0.03 s^-1, Km(L-Arginine) 6e-07 ± 2e-07 M, concentration(Enzyme) 5e-09 M, kcat/Km(L-Arginine) 7e+04 M^-1 s^-1, Km(L-Arginine) 2.3e-05 ± 1e-05 M, kcat/Km(L-Arginine) 6000 M^-1 s^-1, concentration(L-Arginine) 1e-07 to 6e-05 M
  forward direction; tissue ovary; Km(L-Arginine) 8e-08 ± 6e-08 M, Km(L-Arginine) 2.2e-05 ± 5e-06 M, kcat 0.37 ± 0.04 s^-1, kcat/Km(L-Arginine) 1.7e+04 M^-1 s^-1, concentration(Enzyme) 5e-09 M, kcat 0.08 ± 0.02 s^-1, concentration(L-Arginine) 1e-07 to 6e-05 M, kcat/Km(L-Arginine) 1e+06 M^-1 s^-1, concentration(ATP) 0.003 M
  forward direction; tissue ovary; Km(L-Arginine) 3e-07 ± 1e-07 M, concentration(Enzyme) 5e-09 M, Km(L-Arginine) 7.8e-05 ± 3.3e-05 M, kcat 0.13 ± 0.03 s^-1, kcat/Km(L-Arginine) 7000 M^-1 s^-1, concentration(ATP) 0.003 M, concentration(L-Arginine) 1e-07 to 6e-05 M, kcat 0.54 ± 0.09 s^-1, kcat/Km(L-Arginine) 4.3e+05 M^-1 s^-1
  forward direction; tissue ovary; concentration(L-Arginine) 1e-07 to 6e-05 M, kcat 0.75 ± 0.05 s^-1, concentration(Enzyme) 1.6e-09 M, Km(L-Arginine) 4e-07 ± 3e-07 M, kcat/Km(L-Arginine) 5e+05 M^-1 s^-1, Km(L-Arginine) 1e-05 ± 4e-06 M, kcat 0.2 ± 0.07 s^-1, kcat/Km(L-Arginine) 7.5e+04 M^-1 s^-1, concentration(ATP) 0.003 M
  forward direction; tissue ovary; Km(L-Arginine) 7.1e-05 ± 6.5e-05 M, kcat 0.19 ± 0.05 s^-1, kcat/Km(L-Arginine) 1.1e+04 M^-1 s^-1, concentration(L-Arginine) 1e-07 to 6e-05 M, Km(L-Arginine) 1.2e-06 ± 6e-07 M, kcat/Km(L-Arginine) 1.6e+05 M^-1 s^-1, concentration(Enzyme) 1.6e-09 M, concentration(ATP) 0.003 M, kcat 0.77 ± 0.2 s^-1
Cricetulus griseus: arginine---tRNA ligase (EC 6.1.1.19), RARS1 (P37880). Source: The tRNA-interacting factor p43 associates with mammalian arginyl-tRNA synthetase but does not modify its tRNA aminoacylation properties (PMID 15078106).
  forward direction; rate law Michaelis-Menten; recombinant; pH 7.5, 25 °C; concentration(L-Arginine) 2e-05 M, Km(tRNA(Arg)) 1.6e-07 ± 3e-08 M, kcat 0.4 ± 0.08 s^-1, concentration(tRNA(Arg)) 2e-08 to 5e-06 M, concentration(unknown compound) 1e-09 to 1e-08 M, kcat/Km(tRNA(Arg)) 2.5e+06 M^-1 s^-1, concentration(ATP) 0.003 M
  forward direction; rate law Michaelis-Menten; recombinant; pH 7.5, 25 °C; concentration(L-Arginine) 2e-05 M, Km(tRNA(Arg)) 8.5e-08 ± 5e-09 M, concentration(ATP) 0.003 M, kcat/Km(tRNA(Arg)) 2e+06 M^-1 s^-1, concentration(tRNA(Arg)) 2e-08 to 5e-06 M, concentration(unknown compound) 1e-09 to 1e-08 M, kcat 0.17 ± 0.03 s^-1
  forward direction; rate law Michaelis-Menten; recombinant; pH 7.5, 25 °C; kcat/Km(tRNA(Arg)) 8e+05 M^-1 s^-1, concentration(L-Arginine) 2e-05 M, kcat 0.16 ± 0.03 s^-1, concentration(ATP) 0.003 M, Km(tRNA(Arg)) 2e-07 ± 2e-08 M, concentration(tRNA(Arg)) 2e-08 to 5e-06 M, concentration(unknown compound) 1e-09 to 1e-08 M
  forward direction; rate law Michaelis-Menten; recombinant; pH 7.5, 25 °C; concentration(unknown compound) 1e-09 to 1e-08 M, concentration(tRNA(Arg)) 2e-08 to 5e-06 M, concentration(ATP) 0.003 M, kcat 0.13 ± 0.03 s^-1, concentration(L-Arginine) 2e-05 M, Km(tRNA(Arg)) 2e-07 ± 2e-08 M, kcat/Km(tRNA(Arg)) 6.5e+05 M^-1 s^-1
  forward direction; rate law Michaelis-Menten; recombinant; pH 7.5, 25 °C; concentration(ATP) 0.002 M, kcat 3.9 ± 0.4 s^-1, concentration(Diphosphate) 0.002 M, concentration(unknown compound) 1e-09 to 1e-08 M, kcat/Km(tRNA(Arg)) 1.7e+08 M^-1 s^-1, concentration(tRNA(Arg)) 2e-08 to 5e-06 M, Km(tRNA(Arg)) 2.3e-08 ± 7e-09 M, concentration(L-Arginine) 0.002 M
  forward direction; rate law Michaelis-Menten; recombinant; pH 7.5, 25 °C; concentration(unknown compound) 1e-09 to 1e-08 M, kcat/Km(tRNA(Arg)) 1.67e+08 M^-1 s^-1, concentration(Diphosphate) 0.002 M, Km(tRNA(Arg)) 2.4e-08 ± 6e-09 M, concentration(L-Arginine) 0.002 M, concentration(tRNA(Arg)) 2e-08 to 5e-06 M, concentration(ATP) 0.002 M, kcat 4 ± 0.5 s^-1
  forward direction; rate law Michaelis-Menten; recombinant; pH 7.5, 25 °C; kcat 1.1 ± 0.2 s^-1, Km(tRNA(Arg)) 6e-09 ± 1e-09 M, concentration(ATP) 0.002 M, concentration(tRNA(Arg)) 2e-08 to 5e-06 M, concentration(Diphosphate) 0.002 M, kcat/Km(tRNA(Arg)) 1.83e+08 M^-1 s^-1, concentration(L-Arginine) 0.002 M, concentration(unknown compound) 1e-09 to 1e-08 M
  forward direction; rate law Michaelis-Menten; recombinant; pH 7.5, 25 °C; concentration(tRNA(Arg)) 2e-08 to 5e-06 M, Km(tRNA(Arg)) 8e-09 ± 2e-09 M, concentration(unknown compound) 1e-09 to 1e-08 M, concentration(ATP) 0.002 M, kcat 1.4 ± 0.2 s^-1, kcat/Km(tRNA(Arg)) 1.75e+08 M^-1 s^-1, concentration(L-Arginine) 0.002 M, concentration(Diphosphate) 0.002 M
Escherichia coli: arginine---tRNA ligase (EC 6.1.1.19), argS (P11875). Source: Arginyl-tRNA synthetase from escherichia coli  influence of arginine biosynthetic precursors on the charging  of arginine-acceptor tRNA with [14C]arginine (PMID 795645).
  forward direction; rate law Michaelis-Menten; pH 7.4, 37 °C; concentration(L-Arginine) 0 to 2e-05 M, concentration(ATP) 0.002 M, Km(L-Arginine) 3.1e-06 M, concentration(unknown compound) 0.008 mg/ml, concentration(tRNA(Arg)) 1 mg/ml, Vmax 3.667e-10 M s^-1
  forward direction; rate law Michaelis-Menten; pH 7.4, 37 °C; concentration(ATP) 0.002 M, concentration(L-Arginine) 0 to 2e-05 M, Vmax 3.667e-10 M s^-1, concentration(N(omega)-(L-Arginino)succinate) 0.0005 M, Km(L-Arginine) 3e-06 M, concentration(tRNA(Arg)) 1 mg/ml, concentration(unknown compound) 0.008 mg/ml
  forward direction; rate law Michaelis-Menten; pH 7.4, 37 °C; Km(L-Arginine) 3.4e-06 M, concentration(N(omega)-(L-Arginino)succinate) 0.0005 M, concentration(unknown compound) 0.008 mg/ml, Vmax 3.667e-10 M s^-1, concentration(L-Arginine) 0 to 2e-05 M, concentration(ATP) 0.002 M, concentration(tRNA(Arg)) 1 mg/ml
  forward direction; rate law Michaelis-Menten; pH 7.4, 37 °C; concentration(L-Arginine) 0 to 2e-05 M, concentration(ATP) 0.002 M, concentration(tRNA(Arg)) 1 mg/ml, concentration(unknown compound) 0.005 mg/ml, Vmax 2.333e-10 M s^-1, Km(L-Arginine) 2.1e-06 M
  forward direction; inhibited by N(omega)-(L-Arginino)succinate; rate law Michaelis-Menten; pH 7.4, 37 °C; concentration(unknown compound) 0.005 mg/ml, Vmax 2.333e-10 M s^-1, concentration(N(omega)-(L-Arginino)succinate) 0.0005 M, Km(L-Arginine) 5.5e-06 M, concentration(ATP) 0.002 M, concentration(tRNA(Arg)) 1 mg/ml, concentration(L-Arginine) 0 to 2e-05 M
  forward direction; inhibited by N(omega)-(L-Arginino)succinate; rate law Michaelis-Menten; pH 7.4, 37 °C; concentration(ATP) 0.002 M, Vmax 2.333e-10 M s^-1, concentration(tRNA(Arg)) 1 mg/ml, concentration(N(omega)-(L-Arginino)succinate) 0.0005 M, concentration(unknown compound) 0.005 mg/ml, Km(L-Arginine) 4.6e-06 M, concentration(L-Arginine) 0 to 2e-05 M
  forward direction; concentration(ATP) 0.002 M, concentration(L-Arginine) 2e-05 M, rate const. 0.0004333 s^-1, rate const. 0.002067 s^-1, concentration(tRNA(Arg)) 1.14e-06 M, concentration(Enzyme) 0.075 mg/ml, concentration(tRNA(Arg)) 1 mg/ml
Homo sapiens: arginine---tRNA ligase (EC 6.1.1.19), RARS1 (P54136). Source: The C-terminal appended domain of human cytosolic leucyl-tRNA synthetase is indispensable in its interaction with arginyl-tRNA synthetase in the multi-tRNA synthetase complex (PMID 16055448).
  forward direction; tissue liver; recombinant; pH 7.5, 37 °C; concentration(tRNA(Arg)) 5e-06 M, kcat 7.4 ± 0.6 s^-1, concentration(Diphosphate) 0.004 M, concentration(ATP) 0.004 M, concentration(unknown compound) 5e-09 M, Km(L-Arginine) 3.9e-06 ± 3e-07 M, kcat/Km(L-Arginine) 1.9e+06 M^-1 s^-1
  forward direction; tissue liver; kcat 17.6 ± 2.7 s^-1, concentration(Enzyme) 5e-09 M, concentration(tRNA(Arg)) 5e-06 M, Km(L-Arginine) 4.4e-06 ± 5e-07 M, concentration(ATP) 0.004 M, concentration(Diphosphate) 0.004 M, kcat/Km(L-Arginine) 4e+06 M^-1 s^-1
  forward direction; tissue liver; concentration(L-Arginine) 0.004 M, concentration(ATP) 0 to 0.004 M, Km(ATP) 0.000893 ± 7.2e-05 M, concentration(tRNA(Arg)) 5e-06 M, kcat/Km(ATP) 2.3e+04 M^-1 s^-1, concentration(Enzyme) 5e-09 M, kcat 20.2 ± 2.3 s^-1, concentration(Diphosphate) 0.004 M
  forward direction; tissue liver; recombinant; pH 7.5, 37 °C; kcat 8.9 ± 0.6 s^-1, concentration(unknown compound) 5e-09 M, concentration(L-Arginine) 0.004 M, Km(ATP) 0.001183 ± 0.000126 M, concentration(tRNA(Arg)) 5e-06 M, kcat/Km(ATP) 7500 M^-1 s^-1, concentration(Diphosphate) 0.004 M
  forward direction; tissue liver; recombinant; pH 7.5, 37 °C; concentration(L-Arginine) 0.004 M, concentration(tRNA(Arg)) 0 to 5e-06 M, concentration(unknown compound) 5e-09 M, concentration(Diphosphate) 0.004 M, Km(tRNA(Arg)) 5e-08 ± 7e-09 M, kcat 6.2 ± 0.7 s^-1, kcat/Km(tRNA(Arg)) 1.2e+08 M^-1 s^-1, concentration(ATP) 0.004 M
  forward direction; tissue liver; concentration(L-Arginine) 0.004 M, concentration(tRNA(Arg)) 0 to 5e-06 M, concentration(ATP) 0.004 M, kcat/Km(tRNA(Arg)) 1.8e+08 M^-1 s^-1, concentration(Diphosphate) 0.004 M, Km(tRNA(Arg)) 9.8e-08 ± 1e-08 M, kcat 18 ± 2 s^-1, concentration(Enzyme) 5e-09 M
  forward direction; tissue liver; recombinant; pH 7.5, 37 °C; kcat/Km(L-Arginine) 1.2e+05 M^-1 s^-1, concentration(L-Arginine) 0 to 2e-05 M, concentration(unknown compound) 5e-09 M, concentration(tRNA(Arg)) 5e-06 M, concentration(ATP) 0.003 M, Km(L-Arginine) 3.5e-06 ± 4e-07 M, kcat 0.41 ± 0.04 s^-1
  forward direction; tissue liver; kcat 0.97 ± 0.13 s^-1, Km(L-Arginine) 4.8e-06 ± 5e-07 M, concentration(ATP) 0.003 M, kcat/Km(L-Arginine) 2e+05 M^-1 s^-1, concentration(L-Arginine) 0 to 2e-05 M, concentration(Enzyme) 5e-09 M, concentration(tRNA(Arg)) 5e-06 M
  forward direction; tissue liver; concentration(tRNA(Arg)) 5e-06 M, Km(ATP) 0.000671 ± 5.1e-05 M, concentration(Enzyme) 5e-09 M, concentration(ATP) 0 to 0.003 M, kcat 0.77 ± 0.05 s^-1, kcat/Km(ATP) 1100 M^-1 s^-1, concentration(L-Arginine) 2e-05 M
  forward direction; tissue liver; recombinant; pH 7.5, 37 °C; concentration(L-Arginine) 2e-05 M, kcat/Km(ATP) 310 M^-1 s^-1, kcat 0.28 ± 0.03 s^-1, concentration(unknown compound) 5e-09 M, concentration(tRNA(Arg)) 5e-06 M, concentration(ATP) 0 to 0.003 M, Km(ATP) 0.00091 ± 4.3e-05 M
  forward direction; tissue liver; recombinant; pH 7.5, 37 °C; kcat 0.32 ± 0.05 s^-1, Km(tRNA(Arg)) 4.1e-07 ± 4e-08 M, kcat/Km(tRNA(Arg)) 7.8e+05 M^-1 s^-1, concentration(L-Arginine) 2e-05 M, concentration(ATP) 0.003 M, concentration(unknown compound) 5e-09 M, concentration(tRNA(Arg)) 0 to 5e-06 M
  forward direction; tissue liver; concentration(Enzyme) 5e-09 M, concentration(ATP) 0.003 M, concentration(L-Arginine) 2e-05 M, kcat/Km(tRNA(Arg)) 2.4e+06 M^-1 s^-1, concentration(tRNA(Arg)) 0 to 5e-06 M, kcat 0.81 ± 0.09 s^-1, Km(tRNA(Arg)) 3.4e-07 ± 3e-08 M

Reaction: ATP + L-Arginine + tRNA(Arg) <-> Diphosphate + AMP + L-Arginyl-tRNA(Arg) (SABIO-RK)